Convergent and drug-specific mechanisms of pharmacological agents
Shared Mechanisms and Integrated Management of Post-Stroke Pain and Depression: A Comprehensive Review. Yujia Jin, et al. Pain Ther. 2025 Nov 17;15(1). PMC12804574, F4

Convergent and drug-specific mechanisms of pharmacological agents. The diagram illustrates the transition from currently known mechanisms (top) to proposed mechanisms for treating comorbid conditions (bottom). Tricyclic antidepressants (TCAs) and selective serotonin reuptake inhibitors (SSRIs) exert their effects primarily through monoaminergic regulation. Ketamine acts via glutamatergic modulation and noncompetitive N-methyl-D-aspartate receptor (NMDAR) antagonism, coupled with Tiam1 suppression, to restore anterior cingulate cortex (ACC) synaptic function. It additionally demonstrates anti-inflammatory properties through MAPK pathway inhibition. Dihydromyricetin (DHM) functions as a multi-target agent, alleviating neuroinflammation by suppressing the AGE–RAGE axis, P2X7 receptor, and TLR4/Akt/HIF-1α/NLRP3 signaling, while promoting microglial polarization toward the M2 phenotype. Minocycline primarily exhibits anti-inflammatory effects by inhibiting the IL-6/JAK2/STAT3 pathway and facilitating microglial transition from M1 to M2. It also modulates NMDAR activity and induces protective autophagy via PI3K/Akt/mTOR pathway inhibition. Future treatment methods can focus on neural regulation targeting specific neural circuits, as well as regulating the activation and phenotypic transformation of glial cells towards anti-inflammatory effects, and directly antagonizing inflammation-related signaling pathways and cytokines. PSP post-stroke pain, PSD post-stroke depression, mPFC medial prefrontal cortex, LC–NE locus coeruleus-norepinephrine system

Candidate Homo sapiens genes, from OCR of the figure and alias matching: TIAM1, TLR4, NLRP3, JAK2, STAT3, MTOR, CCL2
